Reaction: H2O + 4-O-Methyl-D-glucuronoxylan <-> Unknown (SABIO-RK)

Bacillus subtilis: glucuronoarabinoxylan endo-1,4-beta-xylanase (EC 3.2.1.136), xynC (Q45070). Source: Characterization of XynC from Bacillus subtilis subsp. subtilis strain 168 and analysis of its role in depolymerization of glucuronoxylan (PMID 17028274).
  4-O-Methyl-D-glucuronoxylan + H2O => Unknown; rate law Michaelis-Menten; recombinant; pH 6, 37 °C; specific enz. activity 0.0007283 ± 2.333e-05 mol s^-1 g^-1, concentration(unknown compound) 0.0008 mg/ml, concentration(4-O-Methyl-D-glucuronoxylan) 1 to 8 mg/ml, kcat 43.92 s^-1, Km(4-O-Methyl-D-glucuronoxylan) 1.63 mg/ml, Vmax 0.0009917 to 0.0009984 katal g^-1